Ad lytic cycle
Adenoviral Strategies to Overcome Innate Cellular Responses to Infection. Sook-Young Sohn, et al. FEBS Lett. ;593(24):3484-3495. PMC6928427, F1

Ad attachment to the host cell is initiated by the fiber protein interacting with the cellular CAR receptor or CD46, followed by interaction between the Ad penton base and cellular integrin (1). Ad enters the cell through the endocytic pathway and the viral particle is partially degraded inside the endosome before being released into the cytosol (2). At the nuclear-pore complex, the viral particle is disassembled (3). The Ad DNA-core protein VII complex is transported through the nuclear-pore complex and VII proteins are released from viral genome by early gene transcription (4). E1A is the first viral protein expressed (5) during Ad infection and induces the expression of other early genes that facilitate viral replication and counteract cellular responses to infection (6). After replication occurs (7), the major late promoter is activated to produce late proteins, which are required for the formation of empty procapsids (8). Following encapsidation of the viral genome (9), a viral encoded protease proteolyzes multiple viral proteins inside the virus particle to generate a mature virion that is released from the infected cell (10).

Automatic matches of the figure's words to Homo sapiens gene names (unchecked): CELA1, PRTN3, AZU1, ELANE, CELA3A, CTRC, CELA3B, CELA2B, CELA2A
